4-hydroxycyclophosphamide
Rattus norvegicus, Comparative Toxicogenomics Database, MeSH C012358

Interactions in context:
- [afimoxifene co-treated with 4-hydroxycyclophosphamide] affects the expression of ALOX5 mRNA (PMID 25833159)
- [afimoxifene co-treated with 4-hydroxycyclophosphamide] affects the expression of BDKRB2 mRNA (PMID 25833159)
- [afimoxifene co-treated with 4-hydroxycyclophosphamide] affects the expression of CD40 mRNA (PMID 25833159)
- [afimoxifene co-treated with 4-hydroxycyclophosphamide] affects the expression of IL1R1 mRNA (PMID 25833159)
- [afimoxifene co-treated with 4-hydroxycyclophosphamide] affects the expression of IL2RG mRNA (PMID 25833159)
- [afimoxifene co-treated with 4-hydroxycyclophosphamide] affects the expression of KLK15 mRNA (PMID 25833159)
- [afimoxifene co-treated with 4-hydroxycyclophosphamide] affects the expression of MAPK14 mRNA (PMID 25833159)

Effects on cell and tissue processes:
- 4-hydroxycyclophosphamide results in increased apoptotic process, in Ovarian Follicle (PMID 25833159)
- afimoxifene inhibits the reaction [4-hydroxycyclophosphamide results in increased apoptotic process], in Ovarian Follicle (PMID 25833159)
